Candidate Homo sapiens genes, from OCR of the figure and alias matching: MTOR, ELL, HSP90AB1
Candidate Mus musculus genes, from OCR of the figure and alias matching: Mtor, Ell, El1, Hsp90ab1, ras, fc

Caption: Pathway enrichment of hubs: The common pathway (red rhombus) shared by three protein hubs (yellow rectangle) extracted from the metalloprotein network.
Paper: RPL6: A Key Molecule Regulating Zinc- and Magnesium-Bound Metalloproteins of Parkinson’s Disease. Athira Anirudhan, et al. Front Neurosci. 2021;15:631892. PMC8006920, F4
Pathway figure: Pathway enrichment of hubs: The common pathway (red rhombus) shared by three protein hubs (yellow rectangle) extracted from the metalloprotein network
